Pathway figure: IL-6 signalling pathway and candidate genes
Paper: PMC3799042
